Organism: Homo sapiens
General function: Involved in neurotransmitter:sodium symporter activity

## Associated metabolites
Norepinephrine

## Gene Ontology
Component: cell part; integral to plasma membrane; membrane; membrane part; intrinsic to membrane; integral to membrane
Function: neurotransmitter:sodium symporter activity; transmembrane transporter activity; neurotransmitter transporter activity; transporter activity
Process: neurotransmitter transport; transport; establishment of localization

Protein: Norepinephrine transporter isoform 2 (UniProt Q9Y6W9, HMDBP10770)